Heme O biosynthesis in Shewanella baltica (strain OS185)

Class: Porphyrin-containing compound metabolism

Sub-pathway: heme O from protoheme
Step 1 of 1: Protoheme IX farnesyltransferase 1, gene cyoE1 (Shew185_4188), UniProt A6WU15, EC 2.5.1.141
  heme b + (2E,6E)-farnesyl diphosphate + H2O = Fe(II)-heme o + diphosphate [RHEA:28070]
  Location: Cell inner membrane; Multi-pass membrane protein
  Evidence for the pathway: by sequence model
Step 1 of 1: Protoheme IX farnesyltransferase 2, gene cyoE2 (Shew185_4222), UniProt A6WU49, EC 2.5.1.141
  heme b + (2E,6E)-farnesyl diphosphate + H2O = Fe(II)-heme o + diphosphate [RHEA:28070]
  Location: Cell inner membrane; Multi-pass membrane protein
  Function: Converts heme B (protoheme IX) to heme O by substitution of the vinyl group on carbon 2 of heme B porphyrin ring with a hydroxyethyl farnesyl side group.
  Evidence for the pathway: by sequence model
